Reaction: H2O + O-Butyryl-ADP-ribose <-> Butanoate + ADPribose (SABIO-RK)

Homo sapiens: In linear amides (EC 3.5.1), OARD1 (Q9Y530). Source: Orphan macrodomain protein (human C6orf130) is an O-acyl-ADP-ribose deacylase: solution structure and catalytic properties (PMID 21849506).
  - O-Butyryl-ADP-ribose + H2O => Butanoate + ADPribose; rate law Michaelis-Menten; recombinant; 23 °C; Km(O-Butyryl-ADP-ribose) 0.0002956 ± 5.26e-05 M, concentration(unknown compound) 5e-07 M, kcat 0.18 ± 0.02 s^-1, concentration(O-Butyryl-ADP-ribose) 2e-05 to 0.0016 M, kcat/Km(O-Butyryl-ADP-ribose) 610 ± 127 M^-1 s^-1